Rap2a (MGI:MGI:97855)
Organism: Mus musculus
Type: Gene Ontology causal activity model

Annotated activities:
- Rap2a acts causally upstream of or within establishment of protein localization [sequence orthology: PMID 19061864]
- Rap2a acts causally upstream of or within negative regulation of cell migration [direct assay: PMID 19061864]
- Rap2a acts causally upstream of or within positive regulation of protein autophosphorylation [direct assay: PMID 19061864]
Other statements:
- Rap2a (located in cytosol) [direct assay: PMID 19061864]
- Rap2a (located in membrane) [direct assay: PMID 19061864]
- Rap2a (located in recycling endosome) [sequence orthology: PMID 19061864]